Protoheme biosynthesis in Shewanella oneidensis (strain ATCC 700550 / JCM 31522 / CIP 106686 / LMG 19005 / NCIMB 14063 / MR-1)

Class: Porphyrin-containing compound metabolism

Sub-pathway: protoheme from protoporphyrin-IX
Step 1 of 1: Ferrochelatase 1, gene hemH1 (SO_2019), UniProt Q8EFF4, EC 4.98.1.1
  heme b + 2 H(+) = protoporphyrin IX + Fe(2+) [RHEA:22584]
  Location: Cytoplasm
  Evidence for the pathway: by sequence model
Step 1 of 1: Ferrochelatase 2, gene hemH2 (SO_3348), UniProt Q8EBZ7, EC 4.98.1.1
  heme b + 2 H(+) = protoporphyrin IX + Fe(2+) [RHEA:22584]
  Location: Cytoplasm
  Evidence for the pathway: by sequence model
